cAMP receptor
KEGG ortholog K04629
Symbol: CARN
